Regulated operon: yyaL
Organism: Bacillus subtilis 168
Source: DBTBS 4.1

Genes
Genes Synonyms Direction Genome position Function COG ID
yyaL
+ 4191198..4193267 COG1331O

Operon evidence: Northern blotting; downstream gene is on the opposite strand
Reference: BSORF

Promoters

No Data

Terminator

Terminator sequence Absolute position Position from stop codon Free energy [kcal/mol] Downstream of
ATTAATAAGCAGCAGGGATTAAGACCCTTGCTGCTTACTTTTTGATTTCTTAT
     >>>>>>>>>>>>        <<<<<<<<<<<<
4193251..4193282
-16..15
-22.0
yyaL
